Pathway figure: Molecular Mechanism of Xingnao Kaiqiao Pill for Perioperative Neurocognitive Disorder and Its Correlation With Immune and Inflammatory Signaling Pathways Based on Network Pharmacology and Molecular Docking
Paper: Molecular Mechanism of Xingnao Kaiqiao Pill for Perioperative Neurocognitive Disorder and Its Correlation With Immune and Inflammatory Signaling Pathways Based on Network Pharmacology and Molecular Docking. Weiwei Zhang, et al. Front Aging Neurosci. 2022;14:925072. PMC9384889, F8
Possible Homo sapiens genes, matched automatically to the figure's text: CD4, TELM, REL, 100187907, LCN2
Possible Mus musculus genes, matched automatically to the figure's text: Cd4, Rel, ci, Lcn2

Caption: The IL-17 signaling pathway.
